Activation, Nicotinic acetylcholine receptor leads to Increase, Mitochondrial dysfunction
Key event relationship 581, AOP-Wiki
Upstream event: Activation, Nicotinic acetylcholine receptor
Downstream event: Increase, Mitochondrial dysfunction

Part of:
- Nicotinic acetylcholine receptor activation contributes to abnormal foraging and leads to colony death/failure 1 (AOP 77)
- Nicotinic acetylcholine receptor activation contributes to abnormal role change within the worker bee caste leading to colony death failure 1 (AOP 78)
- Nicotinic acetylcholine receptor activation contributes to impaired hive thermoregulation and leads to colony loss/failure (AOP 79)
- Nicotinic acetylcholine receptor activation contributes to accumulation of damaged mitochondrial DNA and leads to colony loss/failure (AOP 80)
- Nicotinic acetylcholine receptor activation contributes to abnormal foraging and leads to colony loss/failure (AOP 87)